Kinetic measurements of one enzymatic reaction
Plasmodium falciparum: protein acetyllysine N-acetyltransferase (EC 2.3.1.286), EP300 (Q09472), Sir2A (Q8IE47). Source: Plasmodium falciparum Sir2 is an NAD+-dependent deacetylase and an acetyllysine-dependent and acetyllysine-independent NAD+ glycohydrolase (PMID 18729382).
  - forward direction; rate law Michaelis-Menten; recombinant; 30 °C; concentration(unknown compound) 2e-06 to 4e-06 M, kcat 0.0034 ± 0.0002 s^-1, concentration(NAD+) 0.0004 M, concentration(acetylated p300-peptide) 0 to 0.0008 M, Km(acetylated p300-peptide) 3.3e-05 ± 1.5e-05 M

Reaction: NAD+ + H2O + acetylated p300-peptide <-> Nicotinamide + ADPribose + acetylated p300-peptide (SABIO-RK)